Automatic matches of the figure's words to Homo sapiens gene names (unchecked): SMURF2, TRAF4, USP15, SMURF1, RHOA

Caption: Model of TRAF4 function on TJs. Left: the interaction between PIPs and the TRAF domain of TRAF4 allows the recruitment of the protein onto the plasma membrane in TJs. Through a mechanism possibly involving the E3-ligase activity of the protein, TRAF4 destabilizes TJs and promotes migration. Middle: TRAF4 an adaptor from the TGF-β pathway. Upon TGF-β binding on its receptor, the activation of the pathway leads to the recruitment of TRAF4 on the receptor complex. TRAF4 inhibits SMURF2 and activates USP15, which leads to the stabilization of the receptor complex on the membrane and potentiates its signaling. TRAF4 also allows the activation of TAK1 through a K63-linked ubiquitination. Right: in cells devoid of tight junctions, TRAF4 is localized both in the cytoplasm and in the nucleus. TRAF4 interacts with the deubiquitinase HAUSP, presumably in the nucleus, and inactivates its action on P53. This favors the ubiquitination of P53 and its subsequent degradation, thereby limiting the ability of the cell to respond to a genotoxic stress.
Paper: The phosphoinositide-binding protein TRAF4 modulates tight junction stability and migration of cancer cells. Adrien Rousseau, et al. Tissue Barriers. 2014;2(4):e975597. PMC4292048, F3
Pathway figure: TRAF4 function on TJs
